Organism: Mus musculus
Source: CORUM 5.0

Subunits:
1. Cep290
2. Iqcb1

Complex: Cep290-Iqcb1 complex